A drug

## Properties
- Formula: C3264H5002N840O988S20
- Exact mass: 72414.1400
- Mol weight: 72459.00
- Type: Peptide
- Sequence: FSQQIYGVVY GNVTFHVPSN VPLKEVLWKK QKDKVAELEN SEFRAFSSFK NRVYLDTVSG SLTIYNLTSS DEDEYEMESP NITDTMKFFL YVDKTHTCPP CPAPELLGGP SVFLFPPKPK DTLMISRTPE VTCVVVDVSH EDPEVKFNWY VDGVEVHNAK TKPREEQYNS TYRVVSVLTV LHQDWLNGKE YKCKVSNKAL PAPIEKTISK AKGQPREPQV YTLPPSRDEL TKNQVSLTCL VKGFYPSDIA VEWESNGQPE NNYKTTPPVL DSDGSFFLYS KLTVDKSRWQ QGNVFSCSVM HEALHNHYTQ KSLSLSPGK (Disulfide bridge: 98-98', 101-101', 133-193, 239-297, 133'-193', 239'-297')

## Efficacy
- Antipsoriatic, Immunosuppressant

## Targets
- CD58 (LFA3)

## Pathways of the targets
- Cell adhesion molecule (CAM) interaction (hsa04514)

## Interactions
- DDI search

The drug described above: Alefacept (USAN/INN)
KEGG drug D02800
Also called: Amevive (TN)

## Classification
- Anatomical Therapeutic Chemical (ATC) classification > L ANTINEOPLASTIC AND IMMUNOMODULATING AGENTS > L04 IMMUNOSUPPRESSANTS > L04A IMMUNOSUPPRESSANTS > L04AA Selective immunosuppressants > L04AA15 Alefacept
- Target-based classification of drugs > Cell surface molecules and ligands > Cell adhesion molecules: Ig superfamiy > CD2 family > CD58 (LFA3)

## Comment
- Alefacept is a fusion protein combining the first extracellular domain of LFA3 with constant regions, CH2 and CH3.
- LFA-3Ig
- Treatment of plaque psoriasis
- ATC code: L04AA15

## Cross-references
- CAS: 222535-22-0
- PubChem: 17396958
- » Japanese version   » Back
